1 reaction in ModelSEED biochemistry, ordered through shared intermediates.

1. alpha-Maltose <=> TRHL
  Maltose alpha-D-glucosylmutase, rxn15225; EC 5.4.99.16; dG'0 -0.7 +/- 0.7 kcal/mol (eQuilibrator)

Name of this MetaCyc pathway: trehalose biosynthesis IV
Classes: Trehalose Biosynthesis; Glycogen and Starch Biosynthesis; Organic Solute Biosynthesis; Metabolic Regulator Biosynthesis; Polysaccharide Biosynthesis; Glycan Biosynthesis; Sugar Biosynthesis; Glycan Pathways; Carbohydrate Biosynthesis
Contained in: glycogen biosynthesis III (from α-maltose 1-phosphate)